L-lysine degradation XI (MetaCyc pathway; reactions matched in BKMS-react)

- saccharopine dehydrogenase (NADP+, L-lysine-forming) (EC 1.5.1.8) [Homo sapiens AASS; Mus musculus Aass; Arabidopsis thaliana LKR/SDH]: N6-(L-1,3-dicarboxypropyl)-L-lysine + NADP+ + H2O = L-lysine + 2-oxoglutarate + NADPH + H+
   note: natural substrates
   ids: KEGG R00716; MetaCyc 1.5.1.8-RXN; SABIO-RK 1088; BRENDA BR36904
- saccharopine dehydrogenase (NAD+, L-glutamate-forming) (EC 1.5.1.9) [Homo sapiens AASS; Mus musculus Aass; Arabidopsis thaliana LKR/SDH]: N6-(L-1,3-dicarboxypropyl)-L-lysine + NAD+ + H2O = L-glutamate + (S)-2-amino-6-oxohexanoate + NADH + H+
   note: natural substrates
   ids: KEGG R02313; MetaCyc 1.5.1.9-RXN; SABIO-RK 2273; BRENDA BR37178,BS261177
- aspartate transaminase (EC 2.6.1.1) [Homo sapiens GOT1L1, GOT1, GOT2; Mus musculus Got1l1, Got1, Got2; Saccharomyces cerevisiae S288C AAT2, AAT1; Escherichia coli K-12 aspC; Arabidopsis thaliana ASP1, ASP2, ASP3, ASP4, ASP5, PAT; Bacillus subtilis subsp. subtilis str. 168 aspB, yhdR]; 2-aminoadipate transaminase (EC 2.6.1.39) [Homo sapiens AADAT; Mus musculus Aadat; Saccharomyces cerevisiae S288C ARO8]; aromatic-amino-acid transaminase (EC 2.6.1.57) [Saccharomyces cerevisiae S288C ARO8, ARO9; Escherichia coli K-12 tyrB]; kynurenine-oxoglutarate transaminase (EC 2.6.1.7) [Homo sapiens AADAT, GOT2, KYAT1, KYAT3; Mus musculus Aadat, Got2, Kyat1, Kyat3; Saccharomyces cerevisiae S288C ARO9, BNA3]: L-2-aminoadipate + 2-oxoglutarate = 2-oxoadipate + L-glutamate
   note: natural substrates
   ids: KEGG R01939; MetaCyc 2-AMINOADIPATE-AMINOTRANSFERASE-RXN; SABIO-RK 1992; BRENDA BR47689,BS356308
- L-aminoadipate-semialdehyde dehydrogenase (EC 1.2.1.31) [Homo sapiens ALDH7A1; Mus musculus Aldh7a1; Saccharomyces cerevisiae S288C LYS2]: (S)-2-amino-6-oxohexanoate + NADP+ + H2O = L-2-aminoadipate + NADPH + H+
   note: NAD+ (see R03102)   two-step reaction (see R02317+R11232); natural substrates
   ids: KEGG R03103; MetaCyc 1.2.1.31-RXN; SABIO-RK 2941; BRENDA BR29399,BS460135,BS460773
- aldehyde dehydrogenase (NAD+) (EC 1.2.1.3) [Homo sapiens ALDH1A1, ALDH1B1, ALDH3A2, ALDH3B2, ALDH7A1, ALDH9A1, ALDH2; Mus musculus Aldh1a1, Aldh1a7, Aldh1b1, Aldh3a2, Aldh3b2, Aldh3b3, Aldh7a1, Aldh9a1, Aldh2; Saccharomyces cerevisiae S288C ALD2, ALD3, HFD1; Arabidopsis thaliana ALDH22A1, ALDH2B4, ALDH2B7, ALDH2C4, ALDH3F1, ALDH3H1, ALDH3I1, ALDH7B4; Bacillus subtilis subsp. subtilis str. 168 ywdH, aldX, dhaS, aldY]; L-aminoadipate-semialdehyde dehydrogenase (EC 1.2.1.31) [Homo sapiens ALDH7A1; Mus musculus Aldh7a1; Saccharomyces cerevisiae S288C LYS2]; L-glutamate gamma-semialdehyde dehydrogenase (EC 1.2.1.88) [Homo sapiens ALDH4A1; Mus musculus Aldh4a1; Saccharomyces cerevisiae S288C PUT2; Escherichia coli K-12 putA; Arabidopsis thaliana ALDH12A1; Bacillus subtilis subsp. subtilis str. 168 putC, rocA]: (S)-2-amino-6-oxohexanoate + NAD+ + H2O = L-2-aminoadipate + NADH + H+
   note: NADP+ (see R03103)   two-step reaction (see R02317+R11231); natural substrates
   ids: KEGG R03102; MetaCyc 1.2.1.31-RXN_WOP,ALLYSINE-DEHYDROG-RXN; SABIO-RK 6517; BRENDA BR29399_WOP,BS396383,BS460135_WOP
- dihydrolipoyllysine-residue succinyltransferase (EC 2.3.1.61) [Homo sapiens DLST; Mus musculus Dlst; Saccharomyces cerevisiae S288C KGD2; Escherichia coli K-12 sucB; Arabidopsis thaliana At5g55070, At4g26910; Bacillus subtilis subsp. subtilis str. 168 odhB]; 2-oxoglutarate dehydrogenase system (EC 1.2.1.105); oxoglutarate dehydrogenase (succinyl-transferring) (EC 1.2.4.2) [Homo sapiens OGDH, OGDHL; Mus musculus Ogdh; Saccharomyces cerevisiae S288C KGD1; Escherichia coli K-12 sucA; Bacillus subtilis subsp. subtilis str. 168 odhA]; dihydrolipoyl dehydrogenase (EC 1.8.1.4) [Homo sapiens DLD; Mus musculus Dld; Saccharomyces cerevisiae S288C LPD1; Escherichia coli K-12 lpdA; Arabidopsis thaliana LPD1, LPD2; Bacillus subtilis subsp. subtilis str. 168 pdhD, bfmBC, acoL]: 2-oxoadipate + CoA + NAD+ = glutaryl-CoA + CO2 + NADH
   note: 2-oxoglutarate dehydrogenase complex (see R08549)   multi-step reaction (see R01940+R02571+R07618); natural substrates, multi-step reaction
   ids: KEGG R01933; MetaCyc 2-KETO-ADIPATE-DEHYDROG-RXN; SABIO-RK 1987; BRENDA BS457571
Gene names in square brackets are Swiss-Prot proteins with that EC number.